MNXR186239: reaction in the MetaNetX namespace

Reaction: luteolin (MNXM1086) + UDP-alpha-D-glucose (MNXM1364019) = UDP (MNXM1102128) + orientin (MNXM741608)
Mass and charge balanced.

The same reaction in each source database:
- ModelSEED rxn45327: UDP-glucose + Luteolin = UDP + Orientin
